MNXR167971: reaction in the MetaNetX namespace

Reaction: 1-hexadecanoyl-2-(9Z-octadecenoyl)-sn-glycerol (MNXM32795) + phosphate (MNXM9) = 1-hexadecanoyl-2-(9Z-octadecenoyl)-sn-glycero-3-phosphate (MNXM739325) + H2O (WATER)
Mass and charge balanced.

The same reaction in each source database:
- Rhea 41255: 1-hexadecanoyl-2-(9Z-octadecenoyl)-sn-glycero-3-phosphate + H2O = 1-hexadecanoyl-2-(9Z-octadecenoyl)-sn-glycerol + phosphate
